Reaction: 3,4-dihydroxyphenylacetyl-CoA (MNXM1091743) + H2O (WATER) = 3,4-dihydroxyphenylacetate (MNXM645) + CoA (MNXM727276)
Not balanced or not checked.

The same reaction in each source database:
- BiGG: Coenzyme A + H+ + 3-4-Dihydroxyphenylacetate = H2O H2O + 3,4-dihydroxyphenylacetyl-CoA

Names: Hydroxyphenylacetyl-CoA thioesterase

Source identifiers: BiGG HPACOAT
MetaNetX MNXR158917
